Holin I Superfamily (Transporter Classification Database)

The three subfamilies of 1.E.11 are very distant from each other and therefore can be considered to be separate families. Reddy, B.L. and M.H. Saier, Jr. (2013). Topological and phylogenetic analyses of bacterial holin families and superfamilies. Biochim. Biophys. Acta. 1828: 2654-2671. Holin I Superfamily may be distantly related to Holin VI Superfamily.
1.E.11 - The φ11 Holin (φ11 Holin) Family